Epidermal growth factor receptor (EGFR, UniProt P00533)

Organism: Homo sapiens
EC: 2.7.10.1
Copies in the complex: 2

Regulation
pro-epidermal growth factor activates (+) Epidermal growth factor receptor
Epidermal growth factor receptor activates (+) Specific adaptor molecules
Epidermal growth factor receptor activates (+) GRB2-associated-binding protein 1
Proheparin-binding EGF-like growth factor activates (+) Epidermal growth factor receptor
Epidermal growth factor receptor activates (+) Growth factor receptor-bound protein 2
Epidermal growth factor receptor activates (+) Tyrosine-protein kinase JAK1
Epidermal growth factor receptor activates (+) SHC-transforming protein 1
Epidermal growth factor receptor activates (+) Son of sevenless homolog 1
Epidermal growth factor receptor activates (+) Ras GTPase-activating protein 1
Neuregulin activates (+) Epidermal growth factor receptor
Epidermal growth factor receptor activates (+) ERK1, ERK2

Function
Isoform 2 may act as an antagonist of EGF action